Caption: Dotted line arrows indicate multiple steps between intermediates. G10H:geraniol 10-hydroxylase, STR:strictosidine synthase.
Paper: Co-overexpression of geraniol-10-hydroxylase and strictosidine synthase improves anti-cancer drug camptothecin accumulation in Ophiorrhiza pumila. Lijie Cui, et al. Sci Rep. 2015;5:8227. PMC4316170, F1
Pathway figure: Co-overexpression of geraniol-10-hydroxylase and strictosidine synthase improves anti-cancer drug camptothecin accumulation in Ophiorrhiza pumila
